Candidate Homo sapiens genes, from OCR of the figure and alias matching: INS, LPA, CXCL12, F2, FN1, CXCR4, F2R, AKT1, FGD3, FGD1, CDC42, RHO, PXN, GIT1, VCL, APC, ABI2, GSN, EMP2, FYN, VASP, PDK1, ILK, GSK3B, CTNNB1, PTEN, SHE, GRB2, EMP1, BAD

Caption: Regulation of actin cytoskeleton pathway, Focal adhesion and PI3K-AKT-signaling pathway. Pathway information is generated by KEGG using a Database for annotation, visualization, and integrated discovery (DAVID)
Paper: Co-delivery of ripasudil and dexamethasone in trabecular meshwork cells for potential prevention of GC-induced ocular hypertension. Tilahun Ayane Debele, et al. Exp Cell Res. 2025 Oct 01;452(2). PMC12665209, F6
Pathway figure: Actin cytoskeleton pathway, Focal adhesion and PI3K-AKT-signaling pathway
